Possible Homo sapiens genes, matched automatically to the figure's text: FANCM, FANCD2, FAAP24

Caption: Model for the role of FANCM in the DNA damage response. (A) Model for the role of FANCM in the FA pathway and crosslink repair in the DNA damage response. () The helicase or nuclease domain can target the FA core complex to a replication block at a DNA crosslink. () The core complex can stimulate FANCD2 monoubiquitination, perhaps by being in close proximity to its substrates FANCD2 and FANCI. () An ATP driven conformational change may enable the FANCM complex to recruit additional DNA repair proteins that carry out crosslink repair. (B) A cartoon of the FANCM protein divided into the three domains systematically dissected in this article. Each of the domains confers distinct functions to FANCM in the DNA damage response. (C) FANCM helicase suppresses crossovers by dissolving D-loops, by acting early to suppress D loop formation FANCM may prevent the formation of Holliday junction, which are then resolved by crossover.
Paper: The Walker B motif in avian FANCM is required to limit sister chromatid exchanges but is dispensable for DNA crosslink repair. Ivan V. Rosado, et al. Nucleic Acids Res. 2009 Jul;37(13):4360-4370. PMC2715236, F6
Pathway figure: Model for the role of FANCM in the DNA damage response
